A human disease entry

Genes:
- MCOLN1 (mucolipin TRP cation channel 1)

Name of this disease: Lisch epithelial corneal dystrophy
KEGG disease H02822
Category: Nervous system disease

Lisch epithelial corneal dystrophy (LECD) is a rare corneal dystrophy with characteristic whorling pattern on clinical exam with distinct pathological findings that include the presence of giant vacuoles replacing the epithelium. It has been reported that mutations in MCOLN1 cause this disease. MCOLN1 encodes a member of the TRP cation channel gene family. It localizes to intracellular vesicular membranes including lysosomes, and functions in the late endocytic pathway and in the regulation of lysosomal exocytosis.

Classification:
- Human diseases in ICD-11 classification > 09 Diseases of the visual system > Disorders of the eyeball anterior segment > Disorders of the cornea > 9A70  Hereditary corneal dystrophies

Cross-references:
- ICD-11: 9A70.Y
- MeSH: C567588
- OMIM: 620763

References:
- Patterson K et al. Lisch Epithelial Corneal Dystrophy Is Caused by Heterozygous Loss-of-Function Variants in MCOLN1. Am J Ophthalmol 258:183-195 (2024) doi:10.1016/j.ajo.2023.10.011
- Pole C et al. High-Resolution Optical Coherence Tomography Findings of Lisch Epithelial Corneal Dystrophy. Cornea 35:392-4 (2016) doi:10.1097/ICO.0000000000000722
